SynGO synapse annotation of Git2
GO-CAM causal activity model. Organism: Mus musculus.
Rationale: Fig.1: "GIT1 and GIT2 regulate AP-evoked release". Experimental description: All the experiments were done in mice Literal "Afferent fiber stimulation and presynaptic recordings were performed as previously described on P16-21 mice"

Annotated activities:
1. activity of Git2 [PMID 26637799]
   part of: regulation of synaptic vesicle exocytosis (occurs in calyx of Held) [PMID 26637799]

Gene products: Git2